Pathway figure: NPTX2 pathway obtained by means of the Resnet 5.0 eukaryotic database of molecular interactions (Ariadne) overlayed with microarray expression values
Paper: Neuronal pentraxin II is highly upregulated in Parkinson’s disease and a novel component of Lewy bodies. Linda B. Moran, et al. Acta Neuropathol. 2008 Apr;115(4):471-478. PMC2270353, F4
Text mining of the figure suggests these Homo sapiens genes: GRIA2, GRIA1, GRIA4, GRIA3, NPTX1, NPTXR, NPTX2

Caption: NPTX2 pathway obtained by means of the Resnet 5.0 eukaryotic database of molecular interactions (Ariadne) overlayed with microarray expression values. Changes of PD relative to normal are indicated in red (increased in PD) and blue (downregulated), respectively. Abbreviations: AMPA alpha-amino-3-hydroxy-5-methyl-4-isoxazolepropionic acid; GRIA1 glutamate receptor, ionotropic, AMPA 1; GRIA2 glutamate receptor, ionotropic, AMPA 2; GRIA3 glutamate receptor, ionotrophic, AMPA 3; GRIA4 glutamate receptor, ionotrophic, AMPA 4; NPTX1 neuronal pentraxin I; NPTX2 neuronal pentraxin II; NPTXR neuronal pentraxin receptor. Green line, regulation; purple line, binding. The dotted grey lines connect to a cell process whereas the solid lines connect to a molecule. The grey colour indicates that the effect and/or mechanism are unknown. References for all protein interactions shown are provided in the Electronic Supplement to this figure
